RCL1: innate immunity interactions
Curated in InnateDB. Organism: Homo sapiens.

- SUZ12 physically associates with RCL1 (physical association). anti bait coimmunoprecipitation, epithelial cell, prostate gland, PMID 24457600